15-hydroxypentadecanoyl-CoA (cpd41273) in ModelSEED biochemistry

formula C36H60N7O18P3S, charge -4; SMILES CC(C)(COP(=O)([O-])OP(=O)([O-])OC[C@H]1O[C@@H](n2cnc3c(N)ncnc32)[C@H](O)[C@@H]1OP(=O)([O-])[O-])[C@@H](O)C(=O)NCCC(=O)NCCSC(=O)CCCCCCCCCCCCCCO; InChIKey QFVWXEJCMKEMQT-VTINEICCSA-J

Synonyms: 15-hydroxypentadecanoyl-coenzyme A(4-); omega-hydroxypentadecanoyl-CoA(4-); omega-hydroxypentadecanoyl-coenzyme A(4-)

ChEBI 84205

Formed in:
- ATP + CoA + 15-hydroxypentadecanoate <=> PPi + AMP + 15-hydroxypentadecanoyl-CoA (rxn51874)
Consumed in:
- 2 H+ + 2 Malonyl-CoA + 15-hydroxypentadecanoyl-CoA => 3 CoA + 2 CO2 + 4-hydroxy-6-(14-hydroxytetradecyl)-pyran-2-one (rxn52171)
- 3 H+ + 3 Malonyl-CoA + 15-hydroxypentadecanoyl-CoA <=> 4 CoA + 3 CO2 + 4-hydroxy-6-(16-hydroxy-2-oxohexadecyl)pyran-2-one (rxn52185)